Reaction: L-rhamnofuranose:NAD+ 1-oxidoreductase
KEGG reaction R03942

Equation:
L-Rhamnofuranose + NAD+ <=> L-Rhamnono-1,4-lactone + NADH + H+

Compounds:
- NAD+ (C00003, C21H28N7O14P2)
- NADH (C00004, C21H29N7O14P2)
- H+ (C00080, H)
- L-Rhamnofuranose (C02431, C6H12O5)
- L-Rhamnono-1,4-lactone (C02991, C6H10O5)

Substrate-product pairs:
- NAD+ / NADH (RC00001)
- L-Rhamnofuranose / L-Rhamnono-1,4-lactone (RC00066)

Pathways:
- Fructose and mannose metabolism (map00051)
- Metabolic pathways (map01100)
- Microbial metabolism in diverse environments (map01120)

Enzymes:
- L-rhamnose 1-dehydrogenase (EC 1.1.1.173)

Orthologs:
- L-rhamnose 1-dehydrogenase (LRA1, K18337)

Cross-references:
- RHEA: 12652
